Organism: Homo sapiens
Source: UniProt family, family

Members (10):
FURIN, MBTPS1, PCSK1, PCSK2, PCSK4, PCSK5, PCSK6, PCSK7, PCSK9, TPP2

Category: Peptidase S8